Larocque2014 - Clostridium metabolic network reconstruction (BioModels MODEL1407050000): Glycerophospholipid metabolism
Organism: Clostridioides difficile 630
10 reactions.

- NADH + H+ + dihydroxyacetone phosphate -> NAD+ + sn-glycerol-3-phosphate in the cytosol. glycerol-3-phosphate dehydrogenase (NAD+) (EC 1.1.1.94), no gene assigned.
- sn-glycerol-3-phosphate + CDP-diacylglycerol -> CMP + L-1-phosphatidylglycerol-phosphate in the cytosol. CDP-diacylglycerol-glycerol-3-phosphate 3-phosphatidyltransferase (EC 2.7.8.5), no gene assigned.
- H2O + L-1-phosphatidylglycerol-phosphate -> phosphate + L-1-phosphatidyl-glycerol in the cytosol. phosphatidylglycerophosphatase (EC 3.1.3.27), no gene assigned.
- 2 L-1-phosphatidyl-glycerol -> glycerol + cardiolipin in the cytosol. cardiolipin biosynthesis (EC 2.7.8.-), no gene assigned.
- sn-glycerol-3-phosphate + long-chain acyl-CoA -> CoA + 1-acyl-sn-glycerol-3-phosphate in the cytosol. glycerol-3-phosphate O-acyltransferase (EC 2.3.1.15), no gene assigned.
- sn-glycerol-3-phosphate + CTP -> diphosphate + CDP-glycerol in the cytosol. glycerol-3-phosphate cytidylyltransferase (EC 2.7.7.39), no gene assigned.
- H+ + NADPH + dihydroxyacetone phosphate -> NADP+ + sn-glycerol-3-phosphate in the cytosol. glycerol-3-phosphate dehydrogenase (NADP+) (EC 1.1.1.94), no gene assigned.
- ethanolamine -> ammonia + acetaldehyde in the cytosol. ethanolamine ammonia-lyase (EC 4.3.1.7), no gene assigned.
- CTP + phosphatidate -> diphosphate + CDP-diacylglycerol in the cytosol. phosphatidate cytidylyltransferase (EC 2.7.7.41), no gene assigned.
- H2O + CDP-diacylglycerol -> CMP + phosphatidate in the cytosol. CDP-diacylglycerol phosphatidylhydrolase (EC 3.6.1.26), no gene assigned.